Ortholog: protein EcsC
KEGG ortholog K25159
Symbol: ecsC

Functional classification
* KEGG Orthology (KO) > Brite Hierarchies > Protein families: signaling and cellular processes > Transporters
* Transporters > ABC transporters, prokaryotic type > ABC-2 type and other transporters > ABC-2 type transporter

Genes in model organisms
* Bacillus subtilis subsp. subtilis 168: ecsC

Cross-references
* TC: 3.A.1.143

References
* Leskela S et al. Molecular analysis of an operon in Bacillus subtilis encoding a novel ABC transporter with a role in exoprotein production, sporulation and competence. Microbiology (Reading) 142 ( Pt 1):71-77 (1996) PMID:8581172
